SynGO synapse annotation of Trim3
GO-CAM causal activity model. Organism: Rattus norvegicus.
Rationale: Fig. 2c: biochemical fractionation shows TRIM3 synaptic enrichment. Fig. 2d: TRIM3 is localized at postsynaptic site Litteral: "Subcellular fractionation of rat forebrain showed TRIM3 to be particularly abundant in the light membrane fraction (P3), and sparse in the cytosol (S3) (Figure 2C). TRIM3 was also present in the Triton X-100-resistant PSD fractions (PSDI and PSD II), which corroborates its detection in the PSD by mass spectrometry [22]. However, TRIM3 is not enriched in the PSD like PSD-95 and is extracted by Sarkosyl detergent (PSDIII), indicating that TRIM3 is not tightly associated with the PSD (Figure 2B). By immunostaining, TRIM3 was widely distributed in a micropunctate pattern throughout the cell body, axon, and dendrites of cultured hippocampal neurons (Figure 2C)". Experimental description: Experiment of neuronal colture staining are made in rat. Biochemical fractionation are made in rat. Litteral from M&M "Antibodies and biochemistry Biochemical fractionation of rat forebrain was performed as described previously" "Primary hippocampal neuron culture, transfection and immunocytochemistry Primary hippocampal neuron cultures were prepared from embryonic day 19 (E19) rat hippocampi"
Gene products: Trim3

Annotated activities:
1. activity of Trim3 [cell fractionation, cell-based assay, confocal microscopy, immunodetection assay, qualitative western immunoblotting: PMID 20352094]
   occurs in: postsynapse (part of glutamatergic synapse (part of hippocampal formation)) [PMID 20352094]

2. activity of Trim3 [cell fractionation, cell-based assay, confocal microscopy, immunodetection assay, qualitative western immunoblotting: PMID 20352094]
   occurs in: postsynapse (part of glutamatergic synapse (part of brain)) [PMID 20352094]